Transcription factor: Hr3 (Hormone receptor 3)
Species: Drosophila melanogaster
Database: DroID transcription factor to gene interactions

Targets from REDfly-18-JAN-11 (1):
ftz-f1
